Pathway: IMP biosynthesis via de novo pathway
Organism: Lactiplantibacillus plantarum (strain ATCC BAA-793 / NCIMB 8826 / WCFS1) (Lactobacillus plantarum)

Class: Purine metabolism

Sub-pathway: 5-amino-1-(5-phospho-D-ribosyl)imidazole from N(2)-formyl-N(1)-(5-phospho-D-ribosyl)glycinamide
Step 1 of 2: Phosphoribosylformylglycinamidine synthase subunit PurL, gene purL (lp_2724), UniProt Q88U25, EC 6.3.5.3
  N(2)-formyl-N(1)-(5-phospho-beta-D-ribosyl)glycinamide + L-glutamine + ATP + H2O = 2-formamido-N(1)-(5-O-phospho-beta-D-ribosyl)acetamidine + L-glutamate + ADP + phosphate + H(+) [RHEA:17129]
  Location: Cytoplasm
  Evidence for the pathway: by sequence model
Step 1 of 2: Phosphoribosylformylglycinamidine synthase subunit PurQ, gene purQ (lp_2725), UniProt Q88U24, EC 6.3.5.3, 3.5.1.2
  N(2)-formyl-N(1)-(5-phospho-beta-D-ribosyl)glycinamide + L-glutamine + ATP + H2O = 2-formamido-N(1)-(5-O-phospho-beta-D-ribosyl)acetamidine + L-glutamate + ADP + phosphate + H(+) [RHEA:17129]
  L-glutamine + H2O = L-glutamate + NH4(+) [RHEA:15889]
  Location: Cytoplasm
  Function: Part of the phosphoribosylformylglycinamidine synthase complex involved in the purines biosynthetic pathway. Catalyzes the ATP-dependent conversion of formylglycinamide ribonucleotide (FGAR) and glutamine to yield formylglycinamidine ribonucleotide (FGAM) and glutamate. The FGAM synthase complex is composed of three subunits. PurQ produces an ammonia molecule by converting glutamine to glutamate. PurL transfers the ammonia molecule to FGAR to form FGAM in an ATP-dependent manner. PurS interacts with PurQ and PurL and is thought to assist in the transfer of the ammonia molecule from PurQ to PurL.
  Evidence for the pathway: by sequence model

Sub-pathway: 5-amino-1-(5-phospho-D-ribosyl)imidazole-4-carboxamide from 5-amino-1-(5-phospho-D-ribosyl)imidazole-4-carboxylate
Step 1 of 2: Phosphoribosylaminoimidazole-succinocarboxamide synthase, gene purC (lp_2727), UniProt Q88U22, EC 6.3.2.6
  5-amino-1-(5-phospho-D-ribosyl)imidazole-4-carboxylate + L-aspartate + ATP = (2S)-2-[5-amino-1-(5-phospho-beta-D-ribosyl)imidazole-4-carboxamido]succinate + ADP + phosphate + 2 H(+) [RHEA:22628]
  Evidence for the pathway: by sequence model

Sub-pathway: 5-formamido-1-(5-phospho-D-ribosyl)imidazole-4-carboxamide from 5-amino-1-(5-phospho-D-ribosyl)imidazole-4-carboxamide (10-formyl THF route)
Step 1 of 1: Bifunctional purine biosynthesis protein PurH, gene purH (lp_2720), UniProt Q88U29, EC 2.1.2.3, 3.5.4.10
  (6R)-10-formyltetrahydrofolate + 5-amino-1-(5-phospho-beta-D-ribosyl)imidazole-4-carboxamide = 5-formamido-1-(5-phospho-D-ribosyl)imidazole-4-carboxamide + (6S)-5,6,7,8-tetrahydrofolate [RHEA:22192]
  IMP + H2O = 5-formamido-1-(5-phospho-D-ribosyl)imidazole-4-carboxamide [RHEA:18445]
  Evidence for the pathway: by sequence model

Sub-pathway: IMP from 5-formamido-1-(5-phospho-D-ribosyl)imidazole-4-carboxamide
Step 1 of 1: Bifunctional purine biosynthesis protein PurH, gene purH (lp_2720), UniProt Q88U29, EC 2.1.2.3, 3.5.4.10
  (6R)-10-formyltetrahydrofolate + 5-amino-1-(5-phospho-beta-D-ribosyl)imidazole-4-carboxamide = 5-formamido-1-(5-phospho-D-ribosyl)imidazole-4-carboxamide + (6S)-5,6,7,8-tetrahydrofolate [RHEA:22192]
  IMP + H2O = 5-formamido-1-(5-phospho-D-ribosyl)imidazole-4-carboxamide [RHEA:18445]
  Evidence for the pathway: by sequence model

Sub-pathway: N(1)-(5-phospho-D-ribosyl)glycinamide from 5-phospho-alpha-D-ribose 1-diphosphate
Step 2 of 2: Phosphoribosylamine--glycine ligase, gene purD (lp_2719), UniProt Q88U30, EC 6.3.4.13
  5-phospho-beta-D-ribosylamine + glycine + ATP = N(1)-(5-phospho-beta-D-ribosyl)glycinamide + ADP + phosphate + H(+) [RHEA:17453]
  Cofactors: Mg(2+), Mn(2+)
  Evidence for the pathway: by sequence model
